Cholesterol, Dietary
Oryctolagus cuniculus, Comparative Toxicogenomics Database, MeSH D002791

Cholesterol, Dietary results in increased expression of protein:
- MMP2, MMP9 (PMID 17964422)
- EDN1 (PMID 15486036)
- PDGFRB (PMID 27941169)
- PIK3C3 (PMID 25622137)
- VCAM1 (PMID 18435936)

Cholesterol, Dietary results in increased expression of mRNA:
- F3, SERPINE1 (PMID 16971767)
- MMP2, MMP9 (PMID 17964422)

Cholesterol, Dietary results in decreased expression of mRNA:
- LEP (PMID 20157255)
- NOS3 (PMID 18435936)
- NR1H3 (PMID 17395297)

Cholesterol, Dietary results in increased activity of protein:
- F3, SERPINE1 (PMID 16971767)

Cholesterol, Dietary results in decreased expression of protein:
- IGF1 (PMID 18775495)
- LEP (PMID 20157255)

Cholesterol, Dietary results in increased expression of protein alternative form:
- APP (PMID 18775495)

Cholesterol, Dietary results in increased expression of protein modified form:
- APP (PMID 17466388)

Cholesterol, Dietary affects the activity of protein:
- CAT (PMID 10876104)

Cholesterol, Dietary results in decreased expression of:
- CYP7A1 (PMID 14684380)

Cholesterol, Dietary results in increased expression of mRNA alternative form:
- EDN1 (PMID 15486036)

Interactions in context:
- [Cholesterol, Dietary co-treated with naringenin] affects the activity of ACAT1 protein (PMID 11396955)
- [Cholesterol, Dietary co-treated with naringin] affects the activity of ACAT1 protein (PMID 11396955)
- Copper promotes the reaction [Cholesterol, Dietary results in increased expression of APP protein modified form] (PMID 17466388)
- [Cholesterol, Dietary co-treated with Probucol] results in increased expression of CAT mRNA (PMID 11814474)
- [Lovastatin co-treated with Cholesterol, Dietary] affects the activity of CAT protein (PMID 11720089)
- [naringin co-treated with Cholesterol, Dietary] affects the activity of CAT protein (PMID 11720089)
- [naringin co-treated with Cholesterol, Dietary] affects the expression of CAT mRNA (PMID 11720089)
- [Cholesterol, Dietary co-treated with naringenin] affects the expression of CCL2 mRNA (PMID 11396955)
- [Cholesterol, Dietary co-treated with naringin] affects the expression of CCL2 mRNA (PMID 11396955)
- Mevalonic Acid inhibits the reaction [Simvastatin inhibits the reaction [Cholesterol, Dietary results in increased expression of EDN1 mRNA alternative form]] (PMID 15486036)
- Mevalonic Acid inhibits the reaction [Simvastatin inhibits the reaction [Cholesterol, Dietary results in increased expression of EDN1 protein]] (PMID 15486036)
- Simvastatin inhibits the reaction [Cholesterol, Dietary results in increased expression of EDN1 mRNA alternative form] (PMID 15486036)
- Simvastatin inhibits the reaction [Cholesterol, Dietary results in increased expression of EDN1 protein] (PMID 15486036)
- Simvastatin inhibits the reaction [Cholesterol, Dietary results in increased activity of F3 protein] (PMID 16971767)
- Simvastatin inhibits the reaction [Cholesterol, Dietary results in increased expression of F3 mRNA] (PMID 16971767)
- Carvedilol inhibits the reaction [Cholesterol, Dietary results in increased expression of MMP2 mRNA] (PMID 17964422)
- Carvedilol inhibits the reaction [Cholesterol, Dietary results in increased expression of MMP2 protein] (PMID 17964422)
- Probucol inhibits the reaction [Cholesterol, Dietary results in increased expression of MMP2 mRNA] (PMID 17964422)
- Probucol inhibits the reaction [Cholesterol, Dietary results in increased expression of MMP2 protein] (PMID 17964422)
- Carvedilol inhibits the reaction [Cholesterol, Dietary results in increased expression of MMP9 mRNA] (PMID 17964422)
- Carvedilol inhibits the reaction [Cholesterol, Dietary results in increased expression of MMP9 protein] (PMID 17964422)
- Probucol inhibits the reaction [Cholesterol, Dietary results in increased expression of MMP9 mRNA] (PMID 17964422)
- Probucol inhibits the reaction [Cholesterol, Dietary results in increased expression of MMP9 protein] (PMID 17964422)
- Nebivolol inhibits the reaction [Cholesterol, Dietary results in decreased expression of NOS3 mRNA] (PMID 18435936)
- [Cholesterol, Dietary results in decreased expression of NR1H3 mRNA] which results in decreased export of Cholesterol (PMID 17395297)
- Niacin inhibits the reaction [Cholesterol, Dietary results in decreased expression of NR1H3 mRNA] (PMID 17395297)
- Niacin inhibits the reaction [[Cholesterol, Dietary results in decreased expression of NR1H3 mRNA] which results in decreased export of Cholesterol] (PMID 17395297)
- nilotinib inhibits the reaction [Cholesterol, Dietary results in increased expression of PDGFRB protein] (PMID 27941169)
- gossypetin promotes the reaction [Cholesterol, Dietary results in increased expression of PIK3C3 protein] (PMID 25622137)
- Cholesterol, Dietary promotes the reaction [gossypetin results in increased expression of PTEN protein] (PMID 25622137)
- Simvastatin inhibits the reaction [Cholesterol, Dietary results in increased activity of SERPINE1 protein] (PMID 16971767)
- Simvastatin inhibits the reaction [Cholesterol, Dietary results in increased expression of SERPINE1 mRNA] (PMID 16971767)
- [Cholesterol, Dietary co-treated with naringenin] affects the expression of VCAM1 mRNA (PMID 11396955)
- [Cholesterol, Dietary co-treated with naringin] affects the expression of VCAM1 mRNA (PMID 11396955)
- Nebivolol inhibits the reaction [Cholesterol, Dietary results in increased expression of VCAM1 protein] (PMID 18435936)
- Vitamin E inhibits the reaction [Cholesterol, Dietary results in increased expression of VCAM1 protein] (PMID 18435936)

Effects on cell and tissue processes:
- [Cholesterol, Dietary affects cholesterol homeostasis] which results in decreased abundance of Cholesterol, HDL, in Serum (PMID 27941169)
- [Cholesterol, Dietary affects cholesterol homeostasis] which results in increased abundance of Cholesterol, LDL, in Serum (PMID 27941169)
- nilotinib inhibits the reaction [[Cholesterol, Dietary affects cholesterol homeostasis] which results in decreased abundance of Cholesterol, HDL], in Serum (PMID 27941169)
- nilotinib inhibits the reaction [[Cholesterol, Dietary affects cholesterol homeostasis] which results in increased abundance of Cholesterol, LDL], in Serum (PMID 27941169)
- [Lovastatin co-treated with Cholesterol, Dietary] affects hydrogen peroxide biosynthetic process, in Liver, Mitochondria (PMID 11720089)
- [naringin co-treated with Cholesterol, Dietary] affects hydrogen peroxide biosynthetic process, in Liver, Mitochondria (PMID 11720089)
- Cholesterol, Dietary results in increased lipid catabolic process, in Liver (PMID 11814474)
- [Lovastatin co-treated with Cholesterol, Dietary] affects lipid catabolic process, in Plasma (PMID 11720089)
- [Lovastatin co-treated with Cholesterol, Dietary] affects lipid catabolic process, in Liver (PMID 11720089)
- [naringin co-treated with Cholesterol, Dietary] affects lipid catabolic process, in Liver (PMID 11720089)
- Probucol inhibits the reaction [Cholesterol, Dietary results in increased lipid catabolic process], in Liver (PMID 11814474)
- Cholesterol, Dietary results in increased positive regulation of autophagosome assembly, in Aorta (PMID 25622137)
- gossypetin promotes the reaction [Cholesterol, Dietary results in increased positive regulation of autophagosome assembly], in Aorta (PMID 25622137)
- Cholesterol, Dietary results in increased positive regulation of proteasomal protein catabolic process, in Aorta (PMID 22001989)
- Cholesterol, Dietary results in increased positive regulation of proteasomal protein catabolic process, in Monocytes (PMID 22001989)
- Cholesterol, Dietary results in increased positive regulation of proteasomal protein catabolic process, in Neutrophils (PMID 22001989)
- corvitin inhibits the reaction [Cholesterol, Dietary results in increased positive regulation of proteasomal protein catabolic process], in Aorta (PMID 22001989)
- corvitin inhibits the reaction [Cholesterol, Dietary results in increased positive regulation of proteasomal protein catabolic process], in Monocytes (PMID 22001989)
- corvitin inhibits the reaction [Cholesterol, Dietary results in increased positive regulation of proteasomal protein catabolic process], in Neutrophils (PMID 22001989)
- [Cholesterol, Dietary affects positive regulation of response to oxidative stress] which results in increased abundance of Malondialdehyde, in Serum (PMID 27941169)
- nilotinib inhibits the reaction [[Cholesterol, Dietary affects positive regulation of response to oxidative stress] which results in increased abundance of Malondialdehyde], in Serum (PMID 27941169)
- [Cholesterol, Dietary co-treated with naringin] results in increased superoxide dismutase activity, in Liver (PMID 11814474)
- [Cholesterol, Dietary co-treated with Probucol] results in increased superoxide dismutase activity, in Liver (PMID 11814474)
- [naringin co-treated with Cholesterol, Dietary] affects superoxide dismutase activity, in Liver (PMID 11720089)
- [Cholesterol, Dietary affects triglyceride homeostasis] which results in increased abundance of Triglycerides, in Serum (PMID 27941169)
- nilotinib inhibits the reaction [[Cholesterol, Dietary affects triglyceride homeostasis] which results in increased abundance of Triglycerides], in Serum (PMID 27941169)
- [naringin co-treated with Cholesterol, Dietary] affects vitamin E biosynthetic process, in Plasma (PMID 11720089)
